Biosynthesis of stipitatic acid in Talaromyces stipitatus ATCC 10500

Organism: Talaromyces stipitatus ATCC 10500 (NCBI taxon 441959)
Biosynthetic class: PKS, Iterative type I
Locus: EQ962655.1, positions 1805625-1837759. Evidence linking the locus to the compound: Knock-out studies
Annotation: completeness complete, quality questionable.

Compounds
stipitatic acid: C8H6O5, 182.0215 Da; SMILES C1=C(C=C(C(=CC1=O)O)O)C(=O)O; bioactivity: antiplasmodial; database ids pubchem:20501, chemspider:19955692

Genes, in cluster order
TropJ (TSTA_117720, EED17997.1; 266 aa, - strand): Decarboxylase. role: tailoring (shown by knock-out)
TSTA_117730_rename1 (EED17999.1; 383 aa, - strand): benzoate 4-monooxygenase cytochrome P450, putative. predicted role: biosynthetic, additional; domains p450
tropD (TSTA_117730, EED17998.1; 514 aa, - strand): P450. role: tailoring (shown by knock-out); domains p450
tropB (TSTA_117740, EED18000.1; 447 aa, - strand): FAD oxygenase. role: tailoring (shown by knock-out)
tropA (TSTA_117750, EED18001.1; 2661 aa, + strand): NR-PKS. role: scaffold biosynthesis (shown by knock-out); domain order SAT - PKS_KS(Iterative-KS) - PKS_AT - PP-binding - PP-binding - cMT - TD; EC 2.3.1.94
TSTA_117760_rename1 (EED18003.1; 180 aa, - strand): dienelactone hydrolase, putative
tropI (TSTA_117760, EED18002.1; 254 aa, - strand): Hydrolase. role: tailoring (shown by knock-out)
TSTA_117770 (EED18004.1; 516 aa, + strand): conserved hypothetical protein. predicted role: transport
tropF (TSTA_117780, EED18005.1; 306 aa, - strand): Hydrolase. role: tailoring
tropH (TSTA_117790, EED18006.1; 515 aa, + strand): NAD oxidase. role: tailoring (shown by knock-out); domains Aldedh; EC 1.2.1.8
tropC (TSTA_117800, EED18007.1; 325 aa, - strand): non-heme iron oxygenase. role: tailoring (shown by knock-out); domains 2OG-FeII_Oxy
TSTA_117810_rename1 (EED18008.1; 574 aa, - strand): conserved hypothetical protein
TSTA_117810 (EED18009.1; 551 aa, - strand): conserved hypothetical protein
tropE (TSTA_117820, EED18010.1; 266 aa, + strand): NAD oxidase. role: tailoring (shown by knock-out); domain order PKS_KR

References: PMID 22508998, PMID 23870699, PMID 24863423